Organism: Homo sapiens
Source: HPMR, functional category of intercellular communication
Parent category: receptor

Members (2):
TNFRSF13B, TNFRSF9

Category: tnr9 tnf ngf